HDN-1 compound
Mus musculus, Comparative Toxicogenomics Database, MeSH C000604217

Effects on cell and tissue processes:
- HDN-1 compound results in increased negative regulation of cell population proliferation, in Lymphocytes, Cell Line, Tumor (PMID 33609515)
